Terpenoid biosynthesis in Solanum tuberosum (Potato)

Class: Secondary metabolite biosynthesis

Member: Vetispiradiene synthase 1, gene PVS1, UniProt Q9XJ32, EC 4.2.3.21
  (2E,6E)-farnesyl diphosphate = (-)-vetispiradiene + diphosphate [RHEA:10340] PMID:10588069
  Cofactors: Mg(2+)
  Location: Cytoplasm
